MRTO4 (Homo sapiens): relations recorded in PhosphoSitePlus

MRTO4 has its phosphorylation controlled by CSNK2A1 [PMID 19651622, 20363803, 22115753, 26494001].